Target: YPEL1
Organism: Homo sapiens
Identifier: O60688
Protein name: Protein yippee-like 1

Regulation collected from pathway and interaction resources:
1. FOXP3 (Forkhead box protein P3) regulates transcription of YPEL1 [HTRIdb; PMID 20554955]

Intercellular roles and location: intracellular